Gallopamil
organism not stated, Comparative Toxicogenomics Database, MeSH D005711

Gallopamil binds to protein:
- ABCB1 (PMID 10783826)

Gallopamil metabolite binds to protein:
- ABCB1 (PMID 10783826)
